MNXR120294: reaction in the MetaNetX namespace

Reaction: di-trans,octa-cis-undecaprenyl diphosphate + a mature peptidoglycan (with L-alanyl-gamma-D-glutamyl-meso-2,6-diaminopimeloyl-D-alanine tetrapeptide) = a nascent peptidoglycan with (L-alanyl-gamma-D-glutamyl-meso-2,6-diaminopimeloyl-D-alanine) tetrapeptide
Not balanced or not checked.

The same reaction in each source database:
- MetaCyc RXN-16687: a nascent peptidoglycan with (L-alanyl-gamma-D-glutamyl-meso-2,6-diaminopimeloyl-D-alanine) tetrapeptide => a mature peptidoglycan (with L-alanyl-gamma-D-glutamyl-meso-2,6-diaminopimeloyl-D-alanine tetrapeptide) + di-trans,octa-cis-undecaprenyl diphosphate + H+
